# phenol-soluble modulin beta
KEGG ortholog K20337
Symbol: psmB

Pathways:
* Quorum sensing (map02024)

References:
* Laabei M et al. Investigating the lytic activity and structural properties of Staphylococcus aureus phenol soluble modulin (PSM) peptide toxins. Biochim Biophys Acta 1838:3153-61 (2014) PMID:25194683
